DNA Binding;DNA-Binding: sequence-specific;TF Gene Candidate
Organism: Homo sapiens
Source: Lambert2018, tfcat annot

Members (21):
1. AIRE, EMX2, ESX1, HESX1, HOXC10, HOXD1, ISL1, ISL2, MYB, MYBL2, MYCN, PGS1, RXRB, SATB2, SMAD3, SMAD5, SREBF2, TAL2, TFAP4, ZBTB20, ZIC5